TMA23 (SGD:S000004882)
Organism: Saccharomyces cerevisiae S288C
Type: Gene Ontology causal activity model

Annotated activities:
- TMA23 acts in ribosomal small subunit biogenesis [genetic interaction: PMID 17425675]
- TMA23 has no recorded molecular function [no data found: GO_REF:0000015]
Other statements:
- TMA23 (located in nucleolus) [direct assay: PMID 17425675]